MNXR185166: reaction in the MetaNetX namespace

Reaction: Reduced flavin (MNXM728242) + levopimaradienal (MNXM734867) + O2 (MNXM735438) = Flavin (MNXM729101) + levopimaric acid (MNXM741029) + H2O (WATER)
Not balanced or not checked.
Compounds:
- Reduced flavin (MNXM728242; seedM:cpd21035), C12H11N4O2*, charge 0, SMILES [*]N1C2=CC(C)=C(C)C=C2NC2C(=O)NC(=O)N=C21
- levopimaradienal (MNXM734867; metacycM:CPD-8707), C20H30O, charge 0, SMILES CC(C)C1=CC[C@H]2C(=C1)CCC1[C@]2(C)CCC[C@@]1(C)C=O
- O2 (MNXM735438; chebi:15379), O2, charge 0, SMILES O=O
- Flavin (MNXM729101; seedM:cpd11630), C12H9N4O2*, charge 0, SMILES [*]N1C2=CC(C)=C(C)C=C2N=C2C(=O)NC(=O)N=C21
- levopimaric acid (MNXM741029; metacycM:CPD-8708), C20H29O2, charge -1, SMILES CC(C)C1=CC[C@H]2C(=C1)CCC1[C@](C)(C(=O)[O-])CCC[C@@]12C
- H2O (WATER; mnx:WATER), H2O, charge 0, SMILES [H]O[H]

The same reaction in each source database:
- ModelSEED rxn43460: O2 + Reduced flavin + levopimaradienal = H2O + 2 H+ + L-Pimaric acid + Flavin
